Reaction: H+ + NADPH + O2 + 1-Naphthalenesulfonic acid <-> Unknown + H2O + NADP+ (SABIO-RK)

Helianthus tuberosus: trans-cinnamate 4-monooxygenase (EC 1.14.14.91), CYP73A1 (Q04468). Source: Design of fluorescent substrates and potent inhibitors of CYP73As, P450s that catalyze 4-hydroxylation of cinnamic acid in higher plants (PMID 9398253).
  - H+ + NADPH + 1-Naphthalenesulfonic acid + O2 => Unknown + H2O + NADP+; tissue tuber